RHOXF2 (Homo sapiens): relations recorded in Comparative Toxicogenomics Database

RHOXF2 is affected by 5-aza-2'-deoxycytidine [PMID 19679824, 21856257]; cobalt dichloride [PMID 22941251]; valproic acid [PMID 29154799].